SF3B complex
Organism: Saccharomyces cerevisiae S288C
Complex Portal accession: CPX-1647

Spliceosomal complex, an essential factor for splicing of pre-mRNA. Part of the U2 snRNP as well as the U11/U12 di-snRNP. Present in the pre-spliceosomal A complex and the fully assembled catalytic active spliceosomes.

Gene Ontology: U2 snRNA binding (GO:0030620); U2-type spliceosomal complex (GO:0005684); mRNA splicing, via spliceosome (GO:0000398)

Components:
- YSF3 (RDS3 complex subunit 10, UniProt P0C074)
- HSH155 (U2 snRNP component HSH155, UniProt P49955)
- CUS1 (Cold sensitive U2 snRNA suppressor 1, UniProt Q02554)
- RSE1 (Pre-mRNA-splicing factor RSE1, UniProt Q04693)
- RDS3 (Pre-mRNA-splicing factor RDS3, UniProt Q06835)
- HSH49 (Protein HSH49, UniProt Q99181)

Evidence: physical interaction evidence used in manual assertion (ECO:0000353); intact:EBI-464861